Pathway figure: UPR Signaling During Influenza A Virus Infection.Upon IAV infection, BiP is released from UPR proteins (e.g
Paper: The roles of apoptosis, autophagy and unfolded protein response in arbovirus, influenza virus, and HIV infections. Parvaneh Mehrbod, et al. Virulence. 2019;10(1):376-413. PMC6527025, Figure 6
Possible Homo sapiens genes, matched automatically to the figure's text: HSPA5, PPP1R15A, DDIT3, EDEM1, EDEM2, ERN1, ATF6, DNAJC3, EIF2AK3, MAPK9, MX1, XBP1, ATF4, MAPK8, MAPK10

Caption: UPR Signaling During Influenza A Virus Infection.Upon IAV infection, BiP is released from UPR proteins (e.g. PERK, ATF6, and IRE1) and facilitates their activation. IRE1 activation results in the splicing of XBP-1 mRNA in the cytoplasm, leading to its nuclear translocation and transcription of UPR target genes. It mediates HA degradation by involvement of three class I α-mannosidases EDEM1, EDEM2, and ERManI. Upon activation of PERK, eIF2a is phosphorylated and blocks protein synthesis. IAV targets eIF2α by inducing P58IPK, then regulates its mRNA translation by PKR-mediated and PERK-dependent mechanisms. ATF6 translocates to the Golgi apparatus where it is cleaved, then moves to the nucleus and targets ER chaperone genes. IAV targets this pathway using MxA.
